MNXR142966: Ferroxamine minus Fe(3) exchange

Reaction: desferrioxamine B [side 1] = desferrioxamine B [side 2]
Mass and charge balanced. Transport between compartments.
Compounds:
- desferrioxamine B (MNXM1364553; chebi:4356), C25H48N6O8, charge 0, SMILES CC(=O)N(O)CCCCCNC(=O)CCC(=O)N(O)CCCCCNC(=O)CCC(=O)N(O)CCCCCN

The same reaction in each source database:
- BiGG EX_feoxam_un_e (Ferroxamine minus Fe(3) exchange): Ferroxamine minus Fe(3) [model boundary] = Ferroxamine minus Fe(3) [extracellular]
